[L-Asp(4-L-Arg)]n-L-Asp (cpd20958) in ModelSEED biochemistry

formula C14H23N6O8, charge -1

KEGG C19710

Formed in:
- ATP + L-Aspartate + [L-Asp(4-L-Arg)]n <=> ADP + Phosphate + H+ + [L-Asp(4-L-Arg)]n-L-Asp (rxn16435, EC 6.3.2.29)
Consumed in:
- ATP + L-Arginine + [L-Asp(4-L-Arg)]n-L-Asp <=> ADP + Phosphate + H+ + [L-Asp(4-L-Arg)]n+1 (rxn16436, EC 6.3.2.30)